Dexamethasone (part 14 of 23)
Mus musculus, Comparative Toxicogenomics Database, MeSH D003907

- Folic Acid inhibits the reaction [Dexamethasone results in decreased expression of PIGF mRNA] (PMID 25912570)
- Dexamethasone inhibits the reaction [Ovalbumin results in increased expression of PIK3CA protein] (PMID 37004399)
- naringin inhibits the reaction [Dexamethasone results in increased expression of PIK3CA mRNA] (PMID 30878453)
- Dexamethasone inhibits the reaction [lipopolysaccharide, Escherichia coli O111 B4 results in increased phosphorylation of PIK3CB protein] (PMID 38729284)
- naringin inhibits the reaction [Dexamethasone results in increased expression of PIK3R1 mRNA] (PMID 30878453)
- PIK3R1 mutant form inhibits the reaction [Dexamethasone results in decreased phosphorylation of RPS6KB1 protein] (PMID 22733784)
- PIK3R1 mutant form inhibits the reaction [Dexamethasone results in increased expression of TRIM63 mRNA] (PMID 22733784)
- PIK3R1 protein affects the reaction [Dexamethasone results in increased phosphorylation of PLIN1 protein] (PMID 28292967)
- PIK3R1 protein affects the susceptibility to Dexamethasone (PMID 22733784)
- Cycloheximide inhibits the reaction [Dexamethasone inhibits the reaction [Zymosan results in increased activity of PLA2G4A protein]] (PMID 10874129)
- Dexamethasone inhibits the reaction [Lipopolysaccharides results in increased expression of PLA2G4A mRNA] (PMID 10874129)
- Dexamethasone inhibits the reaction [Zymosan results in increased activity of PLA2G4A protein] (PMID 10874129)
- Dexamethasone inhibits the reaction [Mustard Gas results in increased activity of PLAU protein] (PMID 9101041)
- Dexamethasone inhibits the reaction [Mustard Gas results in increased expression of PLAU mRNA] (PMID 9101041)
- Dexamethasone inhibits the reaction [[Ovalbumin co-treated with Particulate Matter] results in increased expression of POSTN mRNA] (PMID 35335934)
- [Ascorbic Acid co-treated with beta-glycerophosphoric acid co-treated with Dexamethasone] results in decreased expression of POU5F1 mRNA (PMID 28189605)
- [Dexamethasone co-treated with Ibuprofen] results in increased expression of PPARA mRNA (PMID 29222744)
- [Dexamethasone co-treated with Ibuprofen] results in increased expression of PPARA protein (PMID 29222744)
- bisphenol A diglycidyl ether inhibits the reaction [Dexamethasone results in increased expression of PPARG mRNA] (PMID 31709877)
- bisphenol A diglycidyl ether inhibits the reaction [Dexamethasone results in increased expression of PPARG protein] (PMID 31709877)
- butylparaben promotes the reaction [Dexamethasone results in increased expression of PPARG mRNA] (PMID 22956630)
- [Dexamethasone co-treated with 1-Methyl-3-isobutylxanthine] results in increased expression of PPARG protein (PMID 16971554)
- [Dexamethasone co-treated with Oxygen deficiency] results in increased expression of PPARG mRNA alternative form (PMID 16814746)
- dibutyldichlorotin inhibits the reaction [Dexamethasone results in increased expression of PPARG protein] (PMID 37142754)
- [octanoic acid co-treated with Dexamethasone] results in increased expression of PPARG protein alternative form (PMID 14984747)
- Tetrachlorodibenzodioxin inhibits the reaction [[Dexamethasone co-treated with 1-Methyl-3-isobutylxanthine] results in increased expression of PPARG protein] (PMID 16971554)
- triphenyltin chloride inhibits the reaction [Dexamethasone results in increased expression of PPARG protein] (PMID 37142754)
- Valproic Acid inhibits the reaction [Dexamethasone results in increased expression of PRAG1 mRNA] (PMID 23946490)
- Dexamethasone results in decreased expression of and results in decreased phosphorylation of PRKAA1 protein (PMID 37337224)
- dorsomorphin inhibits the reaction [tianhuang inhibits the reaction [Dexamethasone results in decreased expression of and results in decreased phosphorylation of PRKAA1 protein]] (PMID 37337224)
- dorsomorphin promotes the reaction [Dexamethasone results in decreased expression of and results in decreased phosphorylation of PRKAA1 protein] (PMID 37337224)
- Ruthenium Red inhibits the reaction [tianhuang inhibits the reaction [Dexamethasone results in decreased expression of and results in decreased phosphorylation of PRKAA1 protein]] (PMID 37337224)
- Ruthenium Red promotes the reaction [Dexamethasone results in decreased expression of and results in decreased phosphorylation of PRKAA1 protein] (PMID 37337224)
- tianhuang inhibits the reaction [Dexamethasone results in decreased expression of and results in decreased phosphorylation of PRKAA1 protein] (PMID 37337224)
- Dexamethasone inhibits the reaction [PRKAR1A gene mutant form results in increased secretion of Corticosterone] (PMID 29367455)
- Dexamethasone inhibits the reaction [PRKAR1A gene mutant form results in increased susceptibility to Androgens deficiency] (PMID 29367455)
- Dexamethasone inhibits the reaction [[PRKAR1A gene mutant form results in increased susceptibility to Androgens deficiency] which results in increased secretion of Corticosterone] (PMID 29367455)
- Dexamethasone promotes the reaction [Lipopolysaccharides results in decreased expression of PRKG2 mRNA] (PMID 22185406)
- beta-Naphthoflavone inhibits the reaction [[PRL protein co-treated with Dexamethasone] results in increased expression of WAP mRNA] (PMID 29521512)
- [PRL protein co-treated with Dexamethasone] results in increased expression of WAP mRNA (PMID 29521512)
- Dexamethasone inhibits the reaction [Ovalbumin results in increased expression of PRSS1 mRNA] (PMID 37004399)
- Dexamethasone inhibits the reaction [Lipopolysaccharides results in decreased expression of PTBP2 mRNA] (PMID 22185406)
- Dexamethasone inhibits the reaction [Lipopolysaccharides results in increased expression of PTGS1 protein] (PMID 16880258)
- Dexamethasone inhibits the reaction [Ovalbumin results in increased expression of PTGS1 mRNA] (PMID 37004399)
- [Dexamethasone co-treated with Ibuprofen] results in decreased expression of PTGS2 mRNA (PMID 29222744)
- Dexamethasone inhibits the reaction [Antigens, Dermatophagoides results in increased expression of PTGS2 mRNA] (PMID 36610671)
- Dexamethasone inhibits the reaction [Dextran Sulfate results in increased expression of PTGS2 mRNA] (PMID 25448682)
- Dexamethasone inhibits the reaction [lipopolysaccharide, Escherichia coli O111 B4 results in increased expression of PTGS2 protein] (PMID 25080890)
- Dexamethasone inhibits the reaction [Lipopolysaccharides results in increased expression of PTGS2 mRNA] (PMID 16880258, 22226038, 28906110)
- Dexamethasone inhibits the reaction [Lipopolysaccharides results in increased expression of PTGS2 protein] (PMID 31860763)
- Dexamethasone inhibits the reaction [mono-(2-ethylhexyl)phthalate results in increased expression of PTGS2 mRNA] (PMID 9013627)
- Dexamethasone inhibits the reaction [Nickel results in increased expression of PTGS2 mRNA] (PMID 19839048)
- Dexamethasone inhibits the reaction [Particulate Matter results in increased expression of PTGS2 protein] (PMID 18187276)
- Dexamethasone inhibits the reaction [pirinixic acid results in increased expression of PTGS2 mRNA] (PMID 9013627)
- Dexamethasone inhibits the reaction [Tetradecanoylphorbol Acetate results in increased expression of PTGS2 protein] (PMID 29458014)
- Dexamethasone inhibits the reaction [Vehicle Emissions results in increased expression of PTGS2 protein] (PMID 18187276)
- Dexamethasone inhibits the reaction [Zymosan results in increased activity of PTGS2 protein] (PMID 12604694)
- Dexamethasone inhibits the reaction [Zymosan results in increased expression of PTGS2 protein] (PMID 11454666, 12628480)
- [Ascorbic Acid co-treated with beta-glycerophosphoric acid co-treated with Dexamethasone] results in increased expression of PTH1R mRNA (PMID 28189605)
- cadmium sulfate inhibits the reaction [[Ascorbic Acid co-treated with beta-glycerophosphoric acid co-treated with Dexamethasone] results in increased expression of PTH1R mRNA] (PMID 28189605)
- PTMA protein inhibits the reaction [Dexamethasone results in decreased abundance of Glutathione] (PMID 9147362)
- PTMA protein inhibits the reaction [Dexamethasone results in increased chemical synthesis of Free Radicals] (PMID 9147362)
- AGN 193109 inhibits the reaction [Dexamethasone results in increased expression of RARA protein] (PMID 34464682)
- Dexamethasone inhibits the reaction [Lipopolysaccharides results in increased expression of RASGRP1 mRNA] (PMID 22185406)
- Dexamethasone promotes the reaction [Lipopolysaccharides results in decreased expression of RASGRP3 mRNA] (PMID 22185406)
- Dexamethasone inhibits the reaction [Cyclophosphamide results in increased localization of and results in increased activity of RELA protein] (PMID 22099998)
- Dexamethasone inhibits the reaction [lipopolysaccharide, E coli O55-B5 results in increased phosphorylation of and affects the localization of RELA protein] (PMID 30849337)
- Dexamethasone inhibits the reaction [lipopolysaccharide, Escherichia coli O111 B4 results in increased phosphorylation of RELA protein] (PMID 30924981)
- Dexamethasone inhibits the reaction [Lipopolysaccharides results in increased expression of RELA mRNA] (PMID 38901789)
- Dexamethasone inhibits the reaction [Lipopolysaccharides results in increased expression of RELA protein] (PMID 26271896)
- Dexamethasone inhibits the reaction [Lipopolysaccharides results in increased phosphorylation of and results in increased activity of RELA protein] (PMID 30145653)
- Dexamethasone inhibits the reaction [Lipopolysaccharides results in increased phosphorylation of RELA protein] (PMID 32687258, 33140555, 35616142)
- Dexamethasone inhibits the reaction [Ovalbumin results in increased expression of RELA protein] (PMID 31669322)
- Dexamethasone inhibits the reaction [TNF protein results in increased activity of and results in increased localization of RELA protein] (PMID 16243974)
- apicidin inhibits the reaction [Dexamethasone results in decreased expression of RGS16 mRNA] (PMID 27645313)
- Valproic Acid inhibits the reaction [Dexamethasone results in decreased expression of RGS16 mRNA] (PMID 27645313)
- Dexamethasone inhibits the reaction [lipopolysaccharide, Escherichia coli O111 B4 results in increased expression of RHO mRNA] (PMID 30924981)
- Dexamethasone inhibits the reaction [lipopolysaccharide, Escherichia coli O111 B4 results in increased expression of RHO protein] (PMID 30924981)
- Dexamethasone inhibits the reaction [Lipopolysaccharides results in increased activity of RHOA protein] (PMID 35616142)
- Dexamethasone inhibits the reaction [Ovalbumin results in increased secretion of RNASE3 protein] (PMID 36350155)
- Dexamethasone inhibits the reaction [lipopolysaccharide, Escherichia coli O111 B4 results in increased expression of ROCK1 mRNA] (PMID 30924981)
- Dexamethasone inhibits the reaction [lipopolysaccharide, Escherichia coli O111 B4 results in increased expression of ROCK1 protein] (PMID 30924981)
- Dexamethasone inhibits the reaction [lipopolysaccharide, Escherichia coli O111 B4 results in increased expression of ROCK2 mRNA] (PMID 30924981)
- Dexamethasone inhibits the reaction [lipopolysaccharide, Escherichia coli O111 B4 results in increased expression of ROCK2 protein] (PMID 30924981)
- apicidin inhibits the reaction [Dexamethasone results in increased expression of ROR1 mRNA] (PMID 23946490)
- Dexamethasone inhibits the reaction [Ovalbumin results in increased expression of RORC protein] (PMID 31669322)
- Dexamethasone inhibits the reaction [Ovalbumin results in increased expression of RUNX1T1 mRNA] (PMID 37004399)
- 4-(4-fluorophenyl)-2-(4-hydroxyphenyl)-5-(4-pyridyl)imidazole inhibits the reaction [[[Dexamethasone co-treated with beta-glycerophosphoric acid co-treated with Ascorbic Acid] co-treated with fasudil] results in increased expression of RUNX2 mRNA] (PMID 31935364)
- 4-(4-fluorophenyl)-2-(4-hydroxyphenyl)-5-(4-pyridyl)imidazole inhibits the reaction [[[Dexamethasone co-treated with beta-glycerophosphoric acid co-treated with Ascorbic Acid] co-treated with fasudil] results in increased expression of RUNX2 protein] (PMID 31935364)
- [Ascorbic Acid co-treated with Dexamethasone co-treated with beta-glycerophosphoric acid] results in increased expression of RUNX2 mRNA (PMID 26492236)
- bisphenol A diglycidyl ether inhibits the reaction [Dexamethasone results in decreased expression of RUNX2 mRNA] (PMID 31709877)
- bisphenol A diglycidyl ether inhibits the reaction [Dexamethasone results in decreased expression of RUNX2 protein] (PMID 31709877)
- [Dexamethasone co-treated with Ascorbic Acid co-treated with beta-glycerophosphoric acid] affects the expression of RUNX2 mRNA (PMID 28921615)
- [Dexamethasone co-treated with Ascorbic Acid co-treated with beta-glycerophosphoric acid] affects the expression of RUNX2 protein (PMID 28921615)
- [[Dexamethasone co-treated with beta-glycerophosphoric acid co-treated with Ascorbic Acid] co-treated with fasudil] results in increased expression of RUNX2 mRNA (PMID 31935364)
- [[Dexamethasone co-treated with beta-glycerophosphoric acid co-treated with Ascorbic Acid] co-treated with fasudil] results in increased expression of RUNX2 protein (PMID 31935364)
- Diethylhexyl Phthalate affects the reaction [[Dexamethasone co-treated with Ascorbic Acid co-treated with beta-glycerophosphoric acid] affects the expression of RUNX2 mRNA] (PMID 28921615)
- Diethylhexyl Phthalate affects the reaction [[Dexamethasone co-treated with Ascorbic Acid co-treated with beta-glycerophosphoric acid] affects the expression of RUNX2 protein] (PMID 28921615)
- Lithium Chloride affects the reaction [Diethylhexyl Phthalate affects the reaction [[Dexamethasone co-treated with Ascorbic Acid co-treated with beta-glycerophosphoric acid] affects the expression of RUNX2 protein]] (PMID 28921615)
- Lithium Chloride affects the reaction [mono-(2-ethylhexyl)phthalate affects the reaction [[Dexamethasone co-treated with Ascorbic Acid co-treated with beta-glycerophosphoric acid] affects the expression of RUNX2 protein]] (PMID 28921615)
- mono-(2-ethylhexyl)phthalate affects the reaction [[Dexamethasone co-treated with Ascorbic Acid co-treated with beta-glycerophosphoric acid] affects the expression of RUNX2 mRNA] (PMID 28921615)
- mono-(2-ethylhexyl)phthalate affects the reaction [[Dexamethasone co-treated with Ascorbic Acid co-treated with beta-glycerophosphoric acid] affects the expression of RUNX2 protein] (PMID 28921615)
- naringin inhibits the reaction [Dexamethasone results in decreased expression of RUNX2 protein] (PMID 30878453)
- N-(oxo-5,6-dihydrophenanthridin-2-yl)-N,N-dimethylacetamide hydrochloride inhibits the reaction [[Ascorbic Acid co-treated with Dexamethasone co-treated with beta-glycerophosphoric acid] results in increased expression of RUNX2 mRNA] (PMID 26492236)
- protosappanin B inhibits the reaction [Dexamethasone results in decreased expression of RUNX2 mRNA] (PMID 39986363)
- protosappanin B inhibits the reaction [Dexamethasone results in decreased expression of RUNX2 protein] (PMID 39986363)
- XAV939 inhibits the reaction [protosappanin B inhibits the reaction [Dexamethasone results in decreased expression of RUNX2 mRNA]] (PMID 39986363)
- XAV939 inhibits the reaction [protosappanin B inhibits the reaction [Dexamethasone results in decreased expression of RUNX2 protein]] (PMID 39986363)
- Dexamethasone inhibits the reaction [[Shiga Toxin 2 co-treated with Lipopolysaccharides] results in increased expression of SERPINE1 mRNA] (PMID 21731756)
- Dexamethasone results in increased expression of and results in increased phosphorylation of SGK1 protein (PMID 21655274)
- Mifepristone inhibits the reaction [Dexamethasone results in increased expression of SGK1 mRNA] (PMID 29222744)
- trichostatin A inhibits the reaction [Dexamethasone results in increased expression of SGK1 mRNA] (PMID 23946490)
- Valproic Acid inhibits the reaction [Dexamethasone results in increased expression of SGK1 mRNA] (PMID 23946490)
- Wortmannin inhibits the reaction [Dexamethasone results in increased phosphorylation of SGK1 protein] (PMID 21655274)
- [Dexamethasone co-treated with Ibuprofen] results in increased expression of SLC10A1 mRNA (PMID 29222744)
- [Dexamethasone co-treated with Ibuprofen] results in increased expression of SLC10A2 mRNA (PMID 29222744)
- Dexamethasone inhibits the reaction [Nickel results in increased expression of SLC16A3 mRNA] (PMID 27452194)
- Dexamethasone inhibits the reaction [Nickel results in increased expression of SLC2A1 mRNA] (PMID 27452194)
- bis(alpha-furancarboxylato)oxovanadium(IV) inhibits the reaction [Dexamethasone results in decreased expression of SLC2A4 mRNA] (PMID 18812026)
- [Dexamethasone results in increased expression of SLC30A2] which results in decreased abundance of Zinc (PMID 20133611)
- apicidin inhibits the reaction [Dexamethasone results in increased expression of SLC35D1 mRNA] (PMID 23946490)
- Valproic Acid inhibits the reaction [Dexamethasone results in increased expression of SLC35D1 mRNA] (PMID 23946490)
- [Dexamethasone co-treated with Ibuprofen] results in increased expression of SLCO1B2 mRNA (PMID 29222744)
- [Ascorbic Acid co-treated with Dexamethasone co-treated with beta-glycerophosphoric acid] results in increased expression of SMAD1 mRNA (PMID 26492236)
- N-(oxo-5,6-dihydrophenanthridin-2-yl)-N,N-dimethylacetamide hydrochloride inhibits the reaction [[Ascorbic Acid co-treated with Dexamethasone co-treated with beta-glycerophosphoric acid] results in increased expression of SMAD1 mRNA] (PMID 26492236)
- [Ascorbic Acid co-treated with Dexamethasone co-treated with beta-glycerophosphoric acid] results in increased expression of SMAD4 mRNA (PMID 26492236)
- N-(oxo-5,6-dihydrophenanthridin-2-yl)-N,N-dimethylacetamide hydrochloride inhibits the reaction [[Ascorbic Acid co-treated with Dexamethasone co-treated with beta-glycerophosphoric acid] results in increased expression of SMAD4 mRNA] (PMID 26492236)
- [Ascorbic Acid co-treated with Dexamethasone co-treated with beta-glycerophosphoric acid] results in increased expression of SMAD5 mRNA (PMID 26492236)
- N-(oxo-5,6-dihydrophenanthridin-2-yl)-N,N-dimethylacetamide hydrochloride inhibits the reaction [[Ascorbic Acid co-treated with Dexamethasone co-treated with beta-glycerophosphoric acid] results in increased expression of SMAD5 mRNA] (PMID 26492236)
- [Ascorbic Acid co-treated with Dexamethasone co-treated with beta-glycerophosphoric acid] results in increased expression of SMAD9 mRNA (PMID 26492236)
- N-(oxo-5,6-dihydrophenanthridin-2-yl)-N,N-dimethylacetamide hydrochloride inhibits the reaction [[Ascorbic Acid co-treated with Dexamethasone co-treated with beta-glycerophosphoric acid] results in increased expression of SMAD9 mRNA] (PMID 26492236)
- SMYD3 mutant form inhibits the reaction [Dexamethasone results in increased expression of TRIM63 mRNA] (PMID 23752591)
- Dexamethasone inhibits the reaction [[Ovalbumin co-treated with Particulate Matter] results in increased expression of SNAI1 protein] (PMID 35335934)
- Dexamethasone inhibits the reaction [lipopolysaccharide, Escherichia coli O111 B4 results in decreased expression of SOD2 protein] (PMID 38729284)
- Dexamethasone inhibits the reaction [Mercuric Chloride results in increased expression of SOD2 protein] (PMID 9374288)
- [Ascorbic Acid co-treated with beta-glycerophosphoric acid co-treated with Dexamethasone] results in decreased expression of SOX2 mRNA (PMID 28189605)
- [Ascorbic Acid co-treated with Dexamethasone co-treated with beta-glycerophosphoric acid] results in increased expression of SP7 mRNA (PMID 26492236)
- [Ascorbic Acid co-treated with Dexamethasone co-treated with beta-glycerophosphoric acid] results in increased expression of SP7 protein (PMID 26492236)
- N-(oxo-5,6-dihydrophenanthridin-2-yl)-N,N-dimethylacetamide hydrochloride inhibits the reaction [[Ascorbic Acid co-treated with Dexamethasone co-treated with beta-glycerophosphoric acid] results in increased expression of SP7 mRNA] (PMID 26492236)
- N-(oxo-5,6-dihydrophenanthridin-2-yl)-N,N-dimethylacetamide hydrochloride inhibits the reaction [[Ascorbic Acid co-treated with Dexamethasone co-treated with beta-glycerophosphoric acid] results in increased expression of SP7 protein] (PMID 26492236)
- protosappanin B inhibits the reaction [Dexamethasone results in decreased expression of SP7 mRNA] (PMID 39986363)
- protosappanin B inhibits the reaction [Dexamethasone results in decreased expression of SP7 protein] (PMID 39986363)
- XAV939 inhibits the reaction [protosappanin B inhibits the reaction [Dexamethasone results in decreased expression of SP7 mRNA]] (PMID 39986363)
- XAV939 inhibits the reaction [protosappanin B inhibits the reaction [Dexamethasone results in decreased expression of SP7 protein]] (PMID 39986363)
- [Ascorbic Acid co-treated with Dexamethasone co-treated with beta-glycerophosphoric acid] results in increased expression of SPP1 mRNA (PMID 26492236)
- N-(oxo-5,6-dihydrophenanthridin-2-yl)-N,N-dimethylacetamide hydrochloride inhibits the reaction [[Ascorbic Acid co-treated with Dexamethasone co-treated with beta-glycerophosphoric acid] results in increased expression of SPP1 mRNA] (PMID 26492236)
- Plant Extracts inhibits the reaction [Dexamethasone results in decreased expression of SPP1 protein] (PMID 24116280)
- Dexamethasone inhibits the reaction [lipopolysaccharide, Escherichia coli O111 B4 results in increased expression of SQSTM1 mRNA] (PMID 38729284)
- Dexamethasone inhibits the reaction [lipopolysaccharide, Escherichia coli O111 B4 results in increased expression of SQSTM1 protein] (PMID 38729284)
- Mifepristone inhibits the reaction [Dexamethasone results in decreased expression of STAR mRNA] (PMID 29902490)
- trichostatin A inhibits the reaction [Dexamethasone results in decreased expression of STAR mRNA] (PMID 29902490)
- Dexamethasone inhibits the reaction [Paraquat results in increased expression of STING1 mRNA] (PMID 34455893)
- Dexamethasone inhibits the reaction [Paraquat results in increased expression of STING1 protein] (PMID 34455893)
- Mifepristone inhibits the reaction [Dexamethasone results in increased expression of TAT mRNA] (PMID 29222744, 35589016)
- o-Aminoazotoluene inhibits the reaction [Dexamethasone results in increased expression of TAT mRNA] (PMID 16267830)
- Dexamethasone inhibits the reaction [Ovalbumin results in decreased expression of TBX21 mRNA] (PMID 36350155)
- Dexamethasone inhibits the reaction [Ovalbumin results in decreased expression of TBX21 protein] (PMID 36350155)
- Dexamethasone inhibits the reaction [Bleomycin results in increased expression of TGFB1 mRNA] (PMID 28694203)
- Dexamethasone inhibits the reaction [Bleomycin results in increased expression of TGFB1 protein] (PMID 28300665, 28694203)
- Dexamethasone inhibits the reaction [[Ovalbumin co-treated with Particulate Matter] results in increased expression of TGFB1 mRNA] (PMID 35335934)
- Dexamethasone inhibits the reaction [Paraquat results in increased expression of TGFB1 protein] (PMID 21619834)
- apicidin inhibits the reaction [Dexamethasone results in increased expression of TGM2 mRNA] (PMID 23946490)
- trichostatin A inhibits the reaction [Dexamethasone results in increased expression of TGM2 mRNA] (PMID 23946490)
- Valproic Acid inhibits the reaction [Dexamethasone results in increased expression of TGM2 mRNA] (PMID 23946490)
- Dexamethasone inhibits the reaction [Bleomycin results in increased expression of TIMP1 protein] (PMID 28300665)
- [Dexamethasone co-treated with Curcumin] inhibits the reaction [[Ovalbumin co-treated with lipopolysaccharide, Escherichia coli O111 B4] results in increased expression of TLR4 mRNA] (PMID 34998855)
- [Dexamethasone co-treated with Curcumin] inhibits the reaction [[Ovalbumin co-treated with lipopolysaccharide, Escherichia coli O111 B4] results in increased expression of TLR4 protein] (PMID 34998855)
- Dexamethasone inhibits the reaction [Lipopolysaccharides results in increased expression of TLR4 mRNA] (PMID 38901789)
- Dexamethasone inhibits the reaction [Lipopolysaccharides results in increased expression of TLR4 protein] (PMID 27568862, 30145653, 32687258)
- Dexamethasone inhibits the reaction [Ovalbumin results in increased expression of TLR4 protein] (PMID 36350155)
- Dexamethasone inhibits the reaction [Paraquat results in increased expression of TLR4 mRNA] (PMID 36031164)
- Dexamethasone inhibits the reaction [Paraquat results in increased expression of TLR9 mRNA] (PMID 36031164)
- Dexamethasone inhibits the reaction [Antigens, Dermatophagoides results in increased expression of TNF mRNA] (PMID 36610671)
- Dexamethasone inhibits the reaction [Dextran Sulfate results in increased expression of TNF protein] (PMID 25448682)
- Dexamethasone inhibits the reaction [Glycosides metabolite results in increased expression of TNF protein] (PMID 23756126)
- Dexamethasone inhibits the reaction [lipopolysaccharide, E coli O55-B5 results in increased expression of TNF protein] (PMID 30849337)
- Dexamethasone inhibits the reaction [lipopolysaccharide, Escherichia coli O111 B4 results in increased expression of TNF mRNA] (PMID 38729284)
- Dexamethasone inhibits the reaction [lipopolysaccharide, Escherichia coli O111 B4 results in increased expression of TNF protein] (PMID 30924981, 38729284)
- Dexamethasone inhibits the reaction [Lipopolysaccharides results in increased activity of TNF protein] (PMID 26271896)
- Dexamethasone inhibits the reaction [Lipopolysaccharides results in increased expression of and results in increased secretion of TNF protein] (PMID 35616142)
- Dexamethasone inhibits the reaction [Lipopolysaccharides results in increased expression of TNF mRNA] (PMID 16880258, 18457866, 21511011)
- Dexamethasone inhibits the reaction [Lipopolysaccharides results in increased expression of TNF protein] (PMID 16880258, 21951872, 24244327)
- Dexamethasone inhibits the reaction [Lipopolysaccharides results in increased secretion of TNF protein] (PMID 22154906, 22185406, 27568862)
- Dexamethasone inhibits the reaction [[Ovalbumin co-treated with Aluminum Hydroxide] results in increased expression of TNF protein] (PMID 35481609)
- Dexamethasone inhibits the reaction [[Ovalbumin co-treated with Particulate Matter] results in increased expression of TNF mRNA] (PMID 35335934)
- Dexamethasone inhibits the reaction [Ovalbumin results in increased expression of TNF mRNA] (PMID 37004399)
- Dexamethasone inhibits the reaction [Ovalbumin results in increased expression of TNF protein] (PMID 31669322, 37004399)
- Dexamethasone inhibits the reaction [Paraquat results in increased expression of TNF mRNA] (PMID 36031164)
- Dexamethasone inhibits the reaction [[Shiga Toxin 2 co-treated with Lipopolysaccharides] results in increased expression of TNF mRNA] (PMID 21731756)
- Dexamethasone inhibits the reaction [Silicon Dioxide results in increased expression of TNF mRNA] (PMID 21414392)
- Dexamethasone inhibits the reaction [Tetradecanoylphorbol Acetate results in increased expression of TNF protein] (PMID 29458014)
- Dexamethasone inhibits the reaction [TNF protein results in increased abundance of Ceramides] (PMID 10919278)
- Dexamethasone inhibits the reaction [[Vehicle Emissions results in increased abundance of Particulate Matter] which results in increased expression of TNF protein] (PMID 39067743)
- Dexamethasone inhibits the reaction [Zymosan results in increased secretion of TNF protein] (PMID 12628480, 12721113)
- Dexamethasone promotes the reaction [Ovalbumin results in increased expression of TNF mRNA] (PMID 25287866)
- Lipopolysaccharides inhibits the reaction [Dexamethasone results in increased expression of TNF] (PMID 21356098)
- Mifepristone inhibits the reaction [Dexamethasone results in decreased expression of TNF protein] (PMID 12504806)
- naringin inhibits the reaction [Dexamethasone results in decreased expression of TNFRSF11B protein] (PMID 30878453)
- naringin inhibits the reaction [Dexamethasone results in increased expression of TNFRSF11B protein] (PMID 30878453)
- Plant Extracts inhibits the reaction [Dexamethasone results in decreased expression of TNFRSF11B mRNA] (PMID 24116280)
- Dexamethasone inhibits the reaction [Lipopolysaccharides results in increased expression of TNFRSF1A protein] (PMID 37177863)
- Dexamethasone inhibits the reaction [Lipopolysaccharides results in decreased expression of TNFRSF1B protein] (PMID 37177863)
- Dexamethasone inhibits the reaction [Lipopolysaccharides results in increased expression of TNFSF11 protein] (PMID 37177863)
- Dexamethasone inhibits the reaction [Lipopolysaccharides results in increased expression of TNFSF18 protein] (PMID 21951872)
- Dexamethasone inhibits the reaction [Lipopolysaccharides results in decreased expression of TNP1 mRNA] (PMID 22185406)
- Valproic Acid inhibits the reaction [Dexamethasone results in increased expression of TNS1 mRNA] (PMID 23946490)
- Dexamethasone inhibits the reaction [Lipopolysaccharides results in increased expression of TRAF1 mRNA] (PMID 22185406)
- Dexamethasone inhibits the reaction [Ovalbumin results in increased expression of TRAF6 protein] (PMID 36350155)
- (+)-JQ1 compound inhibits the reaction [Dexamethasone results in increased expression of TRIM63 mRNA] (PMID 23752591)
